Caption: The diagram illustrates the proposed mechanisms of action of β-CTX. The β-CTX may non-competitively block the β-adrenergic receptor (β-AR) without affecting the downstream signaling. (A) Under the non-stimulating condition, the β-CTX directly reduces the myofibrillar ATPase activity, resulting in the reduction of myofilament kinetics and contractility. The calcium transient is, therefore, unaffected. (B) Under the stimulating condition with ISO, the cAMP-PKA pathway, however, could not be activated. The calcium transient is decreased likely due to the inhibition of SERCa. The effect of β-CTX on LTCC and RyR is unknown and awaits further investigation.
Paper: Negative inotropic mechanisms of β-cardiotoxin in cardiomyocytes by depression of myofilament ATPase activity without activation of the classical β-adrenergic pathway. Tuchakorn Lertwanakarn, et al. Sci Rep. 2021;11:21154. PMC8551325, F8
Pathway figure: Negative inotropic mechanisms of Beta-cardiotoxin in cardiomyocytes by depression of myofilament ATPase activity without activation of the classical Beta-adrenergic pathway
